Curated chemical-gene interactions, Comparative Toxicogenomics Database
Organism: Mus musculus

Interactions in context:
- [SCH 23390 binds to and results in decreased activity of DRD1 protein] which results in decreased susceptibility to the compound (PMID 8997599)

Compound: A 86929 (MeSH C095427)
